enabled by ccdc57.L Xlae
Organism: Xenopus laevis
Type: Gene Ontology causal activity model
Gene products: ccdc57.L

Activities:
1. activity of ccdc57.L [PMID 41758249]
   is causally upstream of or within heart looping [PMID 41758249]
2. activity of ccdc57.L [PMID 41758249]
   is causally upstream of or within determination of left/right asymmetry in lateral mesoderm [PMID 41758249]
3. activity of ccdc57.L [PMID 41758249]
   is causally upstream of or within epithelial cilium movement involved in determination of left/right asymmetry [PMID 41758249]
4. activity of ccdc57.L [PMID 41758249]
   is causally upstream of or within left/right pattern formation [PMID 41758249]
5. activity of ccdc57.L [PMID 41758249]
   is causally upstream of or within establishment of left/right asymmetry [PMID 41758249]